# receptor
Organism: Homo sapiens
Source: CellCall, role

Members (197):
- ACVR1, ACVR1B, ACVR1C, ACVR2A, ACVR2B, ADCYAP1R1, ADIPOR1, ADIPOR2, ADRB1, ADRB2, AGTR1, AVPR2, AXL, BDKRB1, BDKRB2, BMPR1A, BMPR1B, BMPR2, CCR1, CCR10, CCR2, CCR3, CCR4, CCR5, CCR6, CCR7, CCR8, CCR9, CD244, CD40, CLDN1, CLDN11, CLDN16, CLDN18, CLDN19, CLDN2, CLDN3, CLDN5, CLDN6, CLDN7, CLDN8, CLDN9, CNTFR, CRHR1, CRHR2, CRLF2, CSF1R, CSF2RA, CSF2RB, CSF3R
- CX3CR1, CXCR1, CXCR2, CXCR3, CXCR4, CXCR5, CXCR6, EDAR, EDNRA, EDNRB, EGFR, EPHA1, EPHA2, EPHA3, EPHA4, EPHA5, EPHA6, EPHA7, EPHA8, EPHB1, EPHB2, EPHB3, EPHB4, EPHB6, EPOR, ERBB2, ERBB3, ERBB4, F11R, FAS, FGFR1, FGFR2, FGFR3, FGFR4, FLT1, FLT3, FLT4, FSHR, FZD1, FZD10, FZD2, FZD3, FZD4, FZD5, FZD6, FZD7, FZD8, FZD9, GCGR, GHR
- GHRHR, GHSR, GIPR, GLP1R, GNRHR, IFNAR1, IFNAR2, IFNGR1, IFNGR2, IFNLR1, IGF1R, IL10RA, IL10RB, IL11RA, IL12RB1, IL12RB2, IL13RA1, IL13RA2, IL15RA, IL1R1, IL1RAP, IL20RA, IL20RB, IL21R, IL22RA1, IL22RA2, IL23R, IL2RA, IL2RB, IL2RG, IL3RA, IL4R, IL5RA, IL6R, IL6ST, IL7R, IL9R, INSR, JAM2, JAM3, KDR, KIT, LEPR, LHCGR, LIFR, LRP5, LRP6, LTBR, MC2R, MET
- MPL, NECTIN1, NECTIN2, NECTIN3, NECTIN4, NGFR, NOTCH1, NOTCH2, NOTCH3, NOTCH4, NPR1, NPR2, NPY1R, NTRK1, NTRK2, NTRK3, OCLN, OSMR, OXTR, PDGFRA, PDGFRB, PRLR, PTCH1, PTGER3, PTH1R, RNF43, RXFP1, RXFP3, SSTR1, SSTR2, SSTR3, SSTR5, TEK, TGFBR1, TGFBR2, TLR4, TNFRSF10A, TNFRSF10B, TNFRSF11A, TNFRSF13C, TNFRSF14, TNFRSF1A, TNFRSF1B, TSHR, VIPR2, XCR1, ZNRF3